IMP biosynthesis via de novo pathway in Fusobacterium nucleatum subsp. nucleatum (strain ATCC 25586 / DSM 15643 / BCRC 10681 / CIP 101130 / JCM 8532 / KCTC 2640 / LMG 13131 / VPI 4355)

Class: Purine metabolism

Sub-pathway: 5-amino-1-(5-phospho-D-ribosyl)imidazole from N(2)-formyl-N(1)-(5-phospho-D-ribosyl)glycinamide
Step 2 of 2: Phosphoribosylformylglycinamidine cyclo-ligase, gene purM (FN0986), UniProt Q8REV3, EC 6.3.3.1
  2-formamido-N(1)-(5-O-phospho-beta-D-ribosyl)acetamidine + ATP = 5-amino-1-(5-phospho-beta-D-ribosyl)imidazole + ADP + phosphate + H(+) [RHEA:23032]
  Location: Cytoplasm
  Evidence for the pathway: by sequence model

Sub-pathway: 5-amino-1-(5-phospho-D-ribosyl)imidazole-4-carboxamide from 5-amino-1-(5-phospho-D-ribosyl)imidazole-4-carboxylate
Step 1 of 2: Phosphoribosylaminoimidazole-succinocarboxamide synthase, gene purC (FN0988), UniProt Q8REV1, EC 6.3.2.6
  5-amino-1-(5-phospho-D-ribosyl)imidazole-4-carboxylate + L-aspartate + ATP = (2S)-2-[5-amino-1-(5-phospho-beta-D-ribosyl)imidazole-4-carboxamido]succinate + ADP + phosphate + 2 H(+) [RHEA:22628]
  Evidence for the pathway: by sequence model

Sub-pathway: 5-formamido-1-(5-phospho-D-ribosyl)imidazole-4-carboxamide from 5-amino-1-(5-phospho-D-ribosyl)imidazole-4-carboxamide (10-formyl THF route)
Step 1 of 1: Bifunctional purine biosynthesis protein PurH, gene purH (FN0982), UniProt Q8REV6, EC 2.1.2.3, 3.5.4.10
  (6R)-10-formyltetrahydrofolate + 5-amino-1-(5-phospho-beta-D-ribosyl)imidazole-4-carboxamide = 5-formamido-1-(5-phospho-D-ribosyl)imidazole-4-carboxamide + (6S)-5,6,7,8-tetrahydrofolate [RHEA:22192]
  IMP + H2O = 5-formamido-1-(5-phospho-D-ribosyl)imidazole-4-carboxamide [RHEA:18445]
  Evidence for the pathway: by sequence model

Sub-pathway: IMP from 5-formamido-1-(5-phospho-D-ribosyl)imidazole-4-carboxamide
Step 1 of 1: Bifunctional purine biosynthesis protein PurH, gene purH (FN0982), UniProt Q8REV6, EC 2.1.2.3, 3.5.4.10
  (6R)-10-formyltetrahydrofolate + 5-amino-1-(5-phospho-beta-D-ribosyl)imidazole-4-carboxamide = 5-formamido-1-(5-phospho-D-ribosyl)imidazole-4-carboxamide + (6S)-5,6,7,8-tetrahydrofolate [RHEA:22192]
  IMP + H2O = 5-formamido-1-(5-phospho-D-ribosyl)imidazole-4-carboxamide [RHEA:18445]
  Evidence for the pathway: by sequence model

Sub-pathway: N(1)-(5-phospho-D-ribosyl)glycinamide from 5-phospho-alpha-D-ribose 1-diphosphate
Step 2 of 2: Phosphoribosylamine--glycine ligase, gene purD (FN0981), UniProt Q8REV7, EC 6.3.4.13
  5-phospho-beta-D-ribosylamine + glycine + ATP = N(1)-(5-phospho-beta-D-ribosyl)glycinamide + ADP + phosphate + H(+) [RHEA:17453]
  Cofactors: Mg(2+), Mn(2+)
  Evidence for the pathway: by sequence model
